A lipid-related gene of Macaca mulatta (LIPID MAPS Proteome Database).

The entry described above is PSAT1, phosphoserine aminotransferase 1 (Macaca mulatta).